EC 1.14.18.1: tyrosinase (BRENDA) (part 4 of 21)
Reaction: 2 L-dopa + O2 = 2 dopaquinone + 2 H2O

Chazarra, S.; Garcia-Cormona, F.; Cabanes, J. Evidence for a tetrameric form of iceberg lettuce (Lactuca sativa L.) polyphenol oxidase: purification and characterization (2001), J. Agric. Food Chem., 49, 4870-4875.
Organisms: Lactuca sativa
Specific activity: 1301 µmol/min/mg (catecholase activity)
Localisation: chloroplast
Subunits: x * 60000, SDS-PAGE
Molecular weight: 60000 Da (x * 60000, SDS-PAGE); 188000 Da (major peak, minor peak at 49000 Da, gel filtration)
Purification: ammonium sulfate, Sephacryl HR S200, DEAE-mensep 1000

Housseau, F.; Moorthy, A.; Langer, D.A.; Robbins, P.F.; Gonzales, M.I.; Topalian, S.L. N-linked carbohydrates in tyrosinase are required for its recognition by human MHC class II-restricted CD4+ T cells (2001), Eur. J. Immunol., 31, 2690-2701.
Organisms: Homo sapiens
Protein: TYR (P14679)
Post-translational modification: glycoprotein (glycosylation sites N86, N111, N337 and N371 are required for recognition by individual T cell clones)
Variants: N111Q (glycosylation site is required for recognition by individual T cell clones); N161Q (similar properties as wild-type); N230Q (similar properties as wild-type); N290Q (similar properties as wild-type); N337Q (glycosylation site is required for recognition by individual T cell clones); N371Q (glycosylation site is required for recognition by individual T cell clones); N86Q (glycosylation site is required for recognition by individual T cell clones)

Malkin, B.D.; Thickman, K.R.; Markworth, C.J.; Wilcox, D.E. Kull, F.J.: Inhibition of potato polyphenol oxidase by anions and activity in various carboxylate buffers (pH4.8) at constant ionic strength (2001), J. Enzyme Inhib., 16, 135-145.
Organisms: Mushroom, Solanum tuberosum
Protein: potato [Solanum tuberosum]
Activators (+): activity depends on buffer system: highest activity in citrate-phosphate buffer [Solanum tuberosum]
Inhibitors (-): KCl [Solanum tuberosum]; NaCl [Solanum tuberosum]
Ki: 1.62 mM for KCl (competitive vs. L-dopa) [Solanum tuberosum]; 1.82 mM for NaCl (competitive vs. L-dopa) [Solanum tuberosum]
KM: 5.39 mM for L-Dopa [Solanum tuberosum]
pH optimum: activity depends on buffer system: highest activity in citrate-phosphate buffer [Solanum tuberosum]

Shi, Y.L.; Benzie, I.F.F.; Buswell, J.A. Role of tyrosinase in the genoprotective effect of the edible mushroom, Agaricus bisporus (2002), Life Sci., 70, 1595-1608.
Organisms: Agaricus bisporus
Protein: white button mushroom, enzyme protects a human lymphoma cell line, Raji cells, against H2O2-induced oxidative damage to cellular DNA
Specific activity: 64.2 µmol/min/mg (tyrosine hydroxylation)
Source tissue: fruit
Purification: ammonium sulfate, DEAE-Sepharose, Phenyl-Sepharose, hydroxyapatite

Debowska, R.; Podstolski, A. Properties of diphenolase from Vanilla planifolia (Andr.) shoot primordia cultured in vitro (2001), J. Agric. Food Chem., 49, 3432-3437.
Organisms: Vanilla planifolia
Protein: probably 3 isoenzymes
Substrates and products: 3-(4-hydroxyphenyl)propionic acid + 1/2 O2 -> 3-(3,4-dihydroxyphenyl)propionic acid + H2O; 4-hydroxybenzaldehyde + 1/2 O2 -> 3,4-dihydroxybenzaldehyde + H2O; 4-hydroxybenzoic acid + O2 + AH2 -> 3,4-dihydroxybenzoic acid + H2O + A; 4-hydroxybenzyl alcohol + O2 + AH2 -> 3,4-dihydroxybenzyl alcohol + H2O + A; 4-methylcatechol + O2 <=> 4-methyl-o-benzoquinone + H2O; caffeic acid + 1/2 O2 -> caffeoyl quinone + H2O; chlorogenic acid + O2 -> chlorogenoquinone + H2O; dopa + 1/2 O2 -> dopaquinone + H2O; hydrocaffeic acid + O2 -> ?; p-coumaric acid + O2 + AH2 -> caffeic acid + H2O + A; protocatechuic acid + O2 -> ?; protocatechuic aldehyde + O2 -> ?
Inhibitors (-): diethyldithiocarbamate; DL-dithiothreitol; glutathione
KM: 0.37 mM for protocatechuic acid; 0.42 mM for caffeic acid; 0.42 mM for p-coumaric acid; 0.49 mM for chlorogenic acid; 0.59 mM for Protocatechuic aldehyde; 0.67 mM for Hydrocaffeic acid; 1.15 mM for 4-methylcatechol; 1.96 mM for 3,4-dihydroxyphenylalanine; 2.89 mM for 3-(p-hydroxyphenyl)propionic acid; 6.33 mM for 4-hydroxybenzoic acid; 6.37 mM for 4-hydroxybenzaldehyde; 14.77 mM for 4-Hydroxybenzyl alcohol
Source tissue: shoot (culture)
pH optimum: 3 (oxidation of 4-methylcatechol); 4 (oxidation of protocatechuic acid)

Yang, J.S.; Perng, F.S.; Marshall, M.R. Immunohistochemical localization of phenoloxidase in heptopancreas, muscle and epidermis of grass shrimp (Penaeus monodon F.). (1993), J. Food Biochem., 17, 115-124.
Organisms: Penaeus monodon
Localisation: chromatophore (in epidermal membranes)
Source tissue: epidermis (no difference in locatation in nonirradiated and irradiated tissues, 5 kGy by a Co-60 radiation source); epidermis (in epidermal membranes); hepatopancreas (R cell of hepatopancreas.No difference in locatation in nonirradiated and irradiated tissues, 5 kGy by a Co-60 radiation source); muscle (from the first abdominal segment, no difference in locatation in nonirradiated and irradiated tissues, 5 kGy by a Co-60 radiation source)

Nellaiappan, K.; Thangaraj, T.; Ramalingam, K. Phenoloxidase activity and its role in cuticular sclerotization in a mole crab Emerita asiatica Milne Edwards (1982), J. Exp. Mar. Biol. Ecol., 61, 75-83.
Organisms: Emerita asiatica
Protein: Milne Edwards
Substrates and products: 2 hydroquinone + O2 -> 2 quinone + 2 H2O (no activity with hydroquinone); catechol + 1/2 O2 -> 1,2-benzoquinone + H2O; dopa + 1/2 O2 -> dopaquinone + H2O; dopamine + 1/2 O2 -> dopamine quinone + H2O; epinephrine + O2 -> ?; L-tyrosine + O2 + AH2 -> L-dopa + H2O + A (no activity with tyrosine); phenol + O2 + AH2 -> o-dihydroxybenzene + H2O + A (no activity with phenol); pyrogallol + O2 -> ?; tyramine + O2 -> 4-(2-aminoethyl)cyclohexa-3,5-diene-1,2-dione + H2O (no activity with tyramine)
Source tissue: cuticle (activity in different moulting stages in the order of descending activity: freshmoult, premoult, intermoult = postmoult); epicuticle; epidermis; exocuticle
pH optimum: 5 (phenoloxidase activity of freshmoult cuticle in citrate buffer, much lower activity than in Tris buffer or phosphate buffer); 8.5 (phenoloxidase activity of freshmoult cuticle in Tris buffer or phosphate buffer)

Vinayakam, A.; Nellaiappan, K. Multiple form of phenoloxidase in the cuticle of different moult stages of the mole crab, Emerita emeritus (L., 1767) (decapoda, anomura, hippidea) (1987), Crustaceana, 53, 200-204.
Organisms: Emerita emeritus
Protein: L. 1767
Source tissue: cuticle (multiple forms in different moult cycles. Four bands with MW of 140000 Da, 50000 Da, 35000 Da and 25000 Da are discerable in the freshmoult stage. In the postmoult cuticle, the band with MW of 25000 Da is not detectable. Only two bands with MW 140000 Da and 50000 Da are visible in the intermoult cuticle. These two bands are faint in the premoult stage)
Subunits: multiple forms in different moult cycles. Four bands with MW of 140000 Da, 50000 Da, 35000 Da and 25000 Da are discerable in the freshmoult stage. In the postmoult cuticle, the band with MW of 25000 Da is not detectable. Only two bands with MW 140000 Da and 50000 Da are visible in the intermoult cuticle. These two bands are faint in the premoult stage. Determination of MW by SDS-PAGE

Adachi, K.; Hirata, T.; Nishioka, T.; Sakaguchi, M. Hemocyte components in crustaceans convert hemocyanin into a phenoloxidase-like enzyme (2003), Comp. Biochem. Physiol. B, 134, 135-141.
Organisms: Penaeus japonicus
Activators (+): enzymatic conversion of hemocyanin into phenoloxidase-like enzyme by homocyte components. Serine/cysteine proteases in the hemocytes are involved in the activation. A split of the reductive bond, such as the disulfide bond between subunits, is essential for hemocyanin activation
Post-translational modification: enzymatic conversion of hemocyanin into phenoloxidase-like enzyme by homocyte components. Serine/cysteine proteases in the hemocytes are involved in the activation. A split of the reductive bond, such as the disulfide bond between subunits, is essential for hemocyanin activation
Subunits: enzymatic conversion of hemocyanin into phenoloxidase-like enzyme by homocyte components. Serine/cysteine proteases in the hemocytes are involved in the activation. A split of the reductive bond, such as the disulfide bond between subunits, is essential for hemocyanin activation

Naraoka, T.; Uchisawa, H.; Mori, H.; Matsue, H.; Chiba, S.; Kimura, A. Purification, characterization and molecular cloning of tyrosinase from the cephalopod mollusk,Illex argentinus (2003), Eur. J. Biochem., 270, 4026-4038.
Organisms: Illex argentinus
Protein: Q76DT9, Q76DU0 (Q76DT9: tyrosinase precursor 2; Q76DU0: tyrosinase precursor 1)
Substrates and products: 3,4-dihydroxyphenylpropionic acid + O2 -> 3-(3,4-dioxocyclohexa-1,5-dien-1-yl)propionic acid; D-dopa + 1/2 O2 -> D-dopaquinone + H2O; D-Tyr + O2 -> D-dopa + H2O; dopamine + 1/2 O2 -> dopamine quinone + H2O; L-dopa + 1/2 O2 -> L-dopaquinone + H2O; L-Tyr + O2 + AH2 -> L-dopa + H2O + A; pyrocatechol + O2 -> ?; tyramine + O2 -> 4-(2-aminoethyl)cyclohexa-3,5-diene-1,2-dione + H2O
Metals and ions: copper (contains 2 copper atoms per subunit)
Activators (+): Trypsin (the tyrosinase activity of ST94 is enhanced to about 4times by proteolysis with trypsin to form a protein, termed ST94t)
Inhibitors (-): kojic acid (IC50: 0.048 mM for ST94 and ST94t; IC50: 0.048 mM for ST94 and ST94t); Phenylthiourea (IC50: 0.00017 mM for ST94, 0.00018 mM for ST94t; IC50: 0.00017 mM for ST94, 0.00018 mM for ST94t); tropolone (IC50: 0.0021 mM for ST94, 0.0022 mM for ST94t; IC50: 0.0021 mM for ST94, 0.0022 mM for ST94t)
IC50: 0.00017 mM for Phenylthiourea (IC50: 0.00017 mM for ST94, 0.00018 mM for ST94t); 0.0021 mM for tropolone (IC50: 0.0021 mM for ST94, 0.0022 mM for ST94t); 0.048 mM for kojic acid (IC50: 0.048 mM for ST94 and ST94t)
KM: 0.12 mM for tyramine (pH 6.8, 25°C, ST94t); 0.24 mM for D-Tyr (pH 6.8, 25°C, ST94t); 0.24 mM for 3,4-Dihydroxyphenylpropionic acid (pH 6.8, 25°C, ST94t); 0.32 mM for tyramine (pH 6.8, 25°C, ST94); 0.32 mM for D-Tyr (pH 6.8, 25°C, ST94); 0.35 mM for L-Tyr (pH 6.8, 25°C, ST94t); 0.39 mM for dopamine (pH 6.8, 25°C, ST94t); 0.49 mM for 3,4-Dihydroxyphenylpropionic acid (pH 6.8, 25°C, ST94); 0.57 mM for L-Tyr (pH 6.8, 25°C, ST94); 1.3 mM for dopamine (pH 6.8, 25°C, ST94); 2.7 mM for D-Dopa (pH 6.8, 25°C, ST94t); 3.2 mM for D-Dopa (pH 6.8, 25°C, ST94); 6.5 mM for L-Dopa (pH 6.8, 25°C, ST94t); 6.8 mM for L-Dopa (pH 6.8, 25°C, ST94); 7.3 mM for pyrocatechol (pH 6.8, 25°C, ST94t); 9.3 mM for pyrocatechol (pH 6.8, 25°C, ST94)
Source tissue: ink
Subunits: dimer (2 * 63800, ST94t); dimer (2 * 70000, ST94, SDS-PAGE)
Molecular weight: 63800 Da (2 * 63800, ST94t); 70000 Da (2 * 70000, ST94, SDS-PAGE); 127600 Da (St94t); 140200 Da (ST94, MALDI-TOF mass spectrometry)
pH optimum: 8
pH range: 6-9 (pH 6.0: about 55% of maximal activity, pH 9.0: about 45% of maximal activity)
pI: 4.1 (isoelectric focusing)
pH stability: 6.5-11 (4°C, 24 h, less than 10% loss of activity)
Thermal stability: 30 °C (pH 7.4, 20 min, stable up to); 50 °C (pH 7.4, 20 min, about 20% loss of activity); 55 °C (pH 7.4, 20 min, about 40% loss of activity); 60 °C (pH 7.4, 20 min, about 80% loss of activity); 70 °C (pH 7.4, 20 min, complete inactivation)
Cloning: two distinct messages for the squid tyrosinase, represented as cDNA-1 and cDNA-2 are expressed in the ink sac. The subunit of ST94 is synthesized as a premature protein with 625 amino acid residues and an 18-residue signal sequence regionis eliminated to form the mature subunit comprised of 607 amino acid residues with a deduced molecular mass of 68993 Da
Names used: ST94; ST94t (the tyrosinase activity of ST94 is enhanced by proteolysis with trypsin to form a protein, termed ST94t); tyrosinase

Halaouli, S.; Asther, M.; Kruus, K.; Guo, L.; Hamdi, M.; Sigoillot, J.C.; Lomascolo, A. Characterization of a new tyrosinase from Pycnoporus species with high potential for food technological applications (2005), J. Appl. Microbiol., 98, 332-343.
Organisms: Trametes cinnabarina, Trametes sanguinea
Protein: strain MUCL 30555, strain MUCL 29375, strain MUCL 38480, strain MUCL 39533, strain MUCL 38466, strain MUCL 38467, strain I-937, strain ss3 [Trametes cinnabarina]; strain CBS 357.63, strain CBS 614.73, strain G05, strain W006, strain W 006-2, strain W 3008, strain W28, strain G118, strain G66, strain H2180 [Trametes sanguinea]
Substrates and products: L-dopa + 1/2 O2 -> L-dopaquinone + H2O [Trametes sanguinea, Trametes cinnabarina]; L-Tyr + O2 + AH2 -> L-dopa + H2O + A [Trametes sanguinea, Trametes cinnabarina]
KM: 0.9 mM for L-Dopa [Trametes sanguinea]; 1 mM for L-Tyr [Trametes sanguinea]
kcat: 40.9 s-1 for L-Tyr [Trametes sanguinea]; 84.85 s-1 for L-Dopa [Trametes sanguinea]
Specific activity: 30.2 µmol/min/mg (reaction with L-Tyr) [Trametes sanguinea]; 84.34 µmol/min/mg (reaction with L-dopa) [Trametes sanguinea]
Subunits: monomer (1 * 45000, SDS-PAGE) [Trametes sanguinea]
Molecular weight: 45000 Da (gel filtration) [Trametes sanguinea]
Temperature optimum: 60-65 °C [Trametes sanguinea]
pI: isoelectric focusing shows 4 bands having regular spacing and containing decreasing amounts of proteins. Corresponding to isoforms or isoenzymes of pI values between 4.5 and 5 [Trametes sanguinea]
Thermal stability: 30 °C (30 min, about 10% loss of activity, no further inactivation after 120 min) [Trametes sanguinea]; 40 °C (120 min, about 20% loss of activity) [Trametes sanguinea]; 50 °C (120 min, about 50% loss of activity) [Trametes sanguinea]; 60 °C (20 min, almost complete inactivation) [Trametes sanguinea]
Purification: Pycnoporus sanguineus strain 614.73 [Trametes sanguinea]
Names used: tyrosinase [Trametes sanguinea, Trametes cinnabarina]

Liu, N.; Zhang, T.; Wang, Y.J.; Huang, Y.P.; Ou, J.H.; Shen, P. A heat inducible tyrosinase with distinct properties from Bacillus thuringiensis (2004), Lett. Appl. Microbiol., 39, 407-412.
Organisms: Bacillus thuringiensis
Protein: subsp. Kurstaki
Substrates and products: 3,4-dihydroxymandelic acid + O2 -> ? (9% of the activity with L-dopa); 3,4-dihydroxyphenylacetic acid + O2 -> ? (12% of the activity with L-dopa); 4-methyl catechol + O2 -> 4-methyl-o-benzoquinone + H2O (5% of the activity with L-dopa); catechol + 1/2 O2 -> 1,2-benzoquinone + H2O (24% of the activity with L-dopa); dopamine + 1/2 O2 -> dopamine quinone + H2O (96% of the activity with L-dopa); L-dopa + 1/2 O2 -> L-dopaquinone + H2O; L-Tyr + O2 + AH2 -> L-dopa + H2O + A (10% of the activity with L-dopa); resorcinol + O2 -> ? (3% of the activity with L-dopa)
Metals and ions: Cu2+ (10 mM, increases activity. Copper-containing enzyme); Mg2+ (10 mM, increases activity)
Activators (+): EDTA (200-400 mM, activates); SDS (activates)
Inhibitors (-): alpha,alpha'-dipyridyl (5 mM, 44% inhibition); diethyldithiocarbamate (0.001 mM, 10% inhibition); EDTA (below 2 mM, 66% inhibition at 0.5 mM, 28% inhibition at 1 mM, no inhibition at 2 mM); p-phenanthroline (5 M, complete inhibition); Phenylthiourea (0.001 mM, 26% inhibition); Sodium fluoride (5 mM, complete inhibition); Triton X-100 (0.5% 87% inhibition)
KM: 0.563 mM for L-Tyr (pH 8.5, 42°C); 0.768 mM for L-Dopa (pH 8.5, 42°C); 0.892 mM for dopamine (pH 8.5, 42°C); 34.05 mM for catechol (pH 8.5, 42°C)
Subunits: x * 14000, SDS-PAGE
Molecular weight: 14000 Da (x * 14000, SDS-PAGE)
pH optimum: 9
pH range: 8-9.5 (pH 8.0: about 30% of maximal activity, pH 9.0: maximal activity, pH 9.5: no activity)
Temperature optimum: 75 °C
Temperature range: 55-85 °C (55°C: about 75% of maximal activity, 85°C: about 80% of maximal activity)
Thermal stability: 85 °C (10 min, 25% loss of activity); 100 °C (10 min, 30% loss of activity. Complete loss of activity after 15 min)
Storage: 4°C, 40% loss of activity after 30 days
Names used: tyrosinase

Kohashi, P.Y.; Kumagai, T.; Matoba, Y.; Yamamoto, A.; Maruyama, M.; Sugiyama, M. An efficient method for the overexpression and purification of active tyrosinase from Streptomyces castaneoglobisporus (2004), Protein Expr. Purif., 34, 202-207.
Organisms: Streptomyces castaneoglobisporus, Streptomyces castaneoglobisporus HUT6202
Protein: HUT6202 [Streptomyces castaneoglobisporus, Streptomyces castaneoglobisporus HUT6202]
Substrates and products: L-dopa + 1/2 O2 -> L-dopaquinone + H2O [Streptomyces castaneoglobisporus, Streptomyces castaneoglobisporus HUT6202]
Metals and ions: copper (the activator protein ORF378 may facilitate the incorporation of Cu(II) into apotyrosinase) [Streptomyces castaneoglobisporus]
KM: 8.1 mM for L-Dopa (His6-tagged TYRC) [Streptomyces castaneoglobisporus]
kcat: 880 s-1 for L-Dopa (His6-tagged TYRC) [Streptomyces castaneoglobisporus]
Specific activity: 1.1 µmol/min/mg [Streptomyces castaneoglobisporus]
Cloning: overproduction of apotyrosinase (TYRC) and its activator protein (ARF378) in Escherichia coli BL21(DE3)-pLysS. tyrC and arf378 are independently but not polycistronically placed under the control of a T7 promoter in a vector, pET-21a(+). His6-tagged TYRC and His6-tagged ARF378 are simultaneously overproduced in an Escherichia coli strain harboring the plasmid pET-mel2 [Streptomyces castaneoglobisporus]
Names used: tyrosinase [Streptomyces castaneoglobisporus]

Ha, S.K.; Koketsu, M.; Lee, K.; Choi, S.Y.; Park, J.H.; Ishihara, H.; Kim, S.Y. Inhibition of tyrosinase activity by N,N-unsubstituted selenourea derivatives (2005), Biol. Pharm. Bull., 28, 838—840.
Organisms: Agaricus bisporus
Substrates and products: 3,4-dihydroxyphenylalanine + O2 -> ?
Inhibitors (-): kojic acid (IC50: 0.277 mM); melan-a cell viability after application of N,N-unsubstituted selenourea derivatives and kojic acid, overview; N,N-unsubstituted selenourea derivatives (55.5% inhibition at 0.2 mM, IC50: 0.17-0.23 mM); Phenylthiourea (IC50: 0.17 mM)
Ki: inhibition kinetics
IC50: 0.17 mM for Phenylthiourea (IC50: 0.17 mM); 0.17-0.23 mM for N,N-unsubstituted selenourea derivatives (55.5% inhibition at 0.2 mM, IC50: 0.17-0.23 mM); 0.277 mM for kojic acid (IC50: 0.277 mM)
Specific activity: determination of melanin levels
Source tissue: commercial preparation
Names used: tyrosinase

Okombi, S.; Rival, D.; Bonnet, S.; Mariotte, A.M.; Perrier, E.; Boumendjel, A. Analogues of N-hydroxycinnamoylphenalkylamides as inhibitors of human melanocyte-tyrosinase (2006), Bioorg. Med. Chem. Lett., 16, 2252-2255.
Organisms: Homo sapiens
Natural substrates and products: L-tyrosine + L-dopa + O2 -> L-dopa + dopaquinone + H2O
Substrates and products: the enzyme catalyzes the hydroxylation of monophenols to o-diphenols, monophenolase activity EC 1.14.18.1, and the oxidation of the o-diphenols to o-quinones, diphenolase activity EC 1.10.3.1, cross-reaction analysis, overview
Inhibitors (-): (2E)-3-(3,4-dihydroxyphenyl)-N-[2-(3,4-dihydroxyphenyl)ethyl]prop-2-enamide (67% inhibition at 0.1 mM); (2E)-3-(3,4-dihydroxyphenyl)-N-[2-(4-hydroxyphenyl)ethyl]prop-2-enamide (100% inhibition at 0.1 mM); (2E)-3-(4-hydroxy-3-methoxyphenyl)-N-(2-phenylethyl)prop-2-enamide (19% inhibition at 0.1 mM); (2E)-3-(4-hydroxy-3-methoxyphenyl)-N-[2-(4-hydroxy-3-methoxyphenyl)ethyl]prop-2-enamide (40% inhibition at 0.1 mM); (2E)-3-(4-hydroxy-3-methoxyphenyl)-N-[2-(4-hydroxyphenyl)ethyl]prop-2-enamide (49% inhibition at 0.1 mM); (2E)-N-[2-(3,4-dihydroxyphenyl)ethyl]-3-(4-hydroxy-3-methoxyphenyl)prop-2-enamide (62% inhibition at 0.1 mM); (2E)-N-[2-(3,4-dimethoxyphenyl)ethyl]-3-(4-hydroxy-3-methoxyphenyl)prop-2-enamide (25% inhibition at 0.1 mM); 2-(3,4-dihydroxyphenyl)-N-[2-(4-hydroxyphenyl)ethyl]acetamide (34% inhibition at 0.1 mM); 2-(4-hydroxy-3-methoxyphenyl)-N-[2-(4-hydroxyphenyl)ethyl]acetamide (16% inhibition at 0.1 mM); 3-(3,4-dihydroxyphenyl)-N-[2-(4-hydroxyphenyl)ethyl]propanamide (94% inhibition at 0.1 mM); 3-(4-hydroxy-3-methoxyphenyl)-N-[2-(4-hydroxyphenyl)ethyl]propanamide (28% inhibition at 0.1 mM); 3-(4-hydroxyphenyl)-N-[2-(4-hydroxyphenyl)ethyl]propanamide (96% inhibition at 0.1 mM); 4-OH-cinnamic acid (4% inhibition at 0.1 mM); caffeic acid (10% inhibition at 0.1 mM); dopamine (10% inhibition at 0.1 mM); ferulic acid (12% inhibition at 0.1 mM); kojic acid (20% inhibition at 0.1 mM); in vitro and in vivo inhibitory potency of natural compounds, inhibition of melanogenesis, overview; no inhibition by N-[2-(3,4-dihydroxyphenyl)ethyl]-2-(4-hydroxy-3-methoxyphenyl)acetamide at 0.1 mM; N-(4-coumaroyl)serotonin (isolated from safflower, Carthamus tinctorius L.); N-dihydrocaffeoyltyramine (complete inhibition at 0.1 mM); N-feruloylserotonin (isolated from safflower, Carthamus tinctorius L.); N-[2-(3,4-dihydroxyphenyl)ethyl]-3-(4-hydroxy-3-methoxyphenyl)propanamide (42% inhibition at 0.1 mM); trans-N-caffeoyltyramine (complete inhibition at 0.1 mM); trans-N-dihydro-p-hydroxycinnamoyltyramine (complete inhibition at 0.1 mM); tyramine (23% inhibition at 0.1 mM)
Source tissue: melanocyte
Names used: cf. EC 1.10.3.1; tyrosinase

Cho, S.J.; Roh, J.S.; Sun, W.S.; Kim, S.H.; Park, K.D. N-Benzylbenzamides: A new class of potent tyrosinase inhibitors (2006), Bioorg. Med. Chem. Lett., 16, 2682-2684.
Organisms: Agaricus bisporus
Substrates and products: L-DOPA + O2 -> ?; the enzyme catalyzes the hydroxylation of monophenols to o-diphenols, monophenolase activity EC 1.14.18.1, and the oxidation of the o-diphenols to o-quinones, diphenolase activity EC 1.10.3.1, cross-reaction analysis, overview
Metals and ions: Cu2+ (copper enzyme)
Inhibitors (-): 2,4-dihydroxy-N-(3,4,5-trihydroxybenzyl)benzamide (IC50: 0.550 mM); 2,4-dihydroxy-N-(4-hydroxybenzyl)benzamide (IC50: 1.820 mM); 3,4,5-trihydroxy-N-(3,4,5-trihydroxybenzyl)benzamide (IC50: 0.555 mM); 3,4,5-trihydroxy-N-(4-hydroxybenzyl)benzamide (IC50: 1.180 mM); 3,4-dihydroxy-N-(3,4,5-trihydroxybenzyl)benzamide (IC50: 0.280 mM); 3,4-dihydroxy-N-(4-hydroxybenzyl)benzamide (IC50: 2.0 mM); 3,5-dihydroxy-N-(3,4,5-trihydroxybenzyl)benzamide (IC50: 0.705 mM); 3,5-dihydroxy-N-(4-hydroxybenzyl)benzamide (IC50: 0.710 mM); kojic acid (IC50: 0.0163 mM); N-(2,4-dihydroxybenzyl)-2,4-dihydroxybenzamide (IC50: 0.029 mM); N-(2,4-dihydroxybenzyl)-3,4,5-trihydroxybenzamide (IC50: 0.017 mM); N-(2,4-dihydroxybenzyl)-3,4-dihydroxybenzamide (IC50: 0.011 mM); N-(2,4-dihydroxybenzyl)-3,5-dihydroxybenzamide (IC50: 0.0022 mM); N-benzyl-2,4-dihydroxybenzamide (IC50: 1.660 mM); N-benzyl-3,4,5-trihydroxybenzamide (IC50: 0.780 mM); N-benzyl-3,4-dihydroxybenzamide (IC50: 2.0 mM); N-benzyl-3,5-dihydroxybenzamide (IC50: 0.700 mM); N-benzylamide (IC50: 1.990 mM); N-benzylbenzamide derivatives (inhibitory potency, structureactivity relationships, overview)
IC50: 0.0022 mM for N-(2,4-dihydroxybenzyl)-3,5-dihydroxybenzamide (IC50: 0.0022 mM); 0.011 mM for N-(2,4-dihydroxybenzyl)-3,4-dihydroxybenzamide (IC50: 0.011 mM); 0.0163 mM for kojic acid (IC50: 0.0163 mM); 0.017 mM for N-(2,4-dihydroxybenzyl)-3,4,5-trihydroxybenzamide (IC50: 0.017 mM); 0.029 mM for N-(2,4-dihydroxybenzyl)-2,4-dihydroxybenzamide (IC50: 0.029 mM); 0.28 mM for 3,4-dihydroxy-N-(3,4,5-trihydroxybenzyl)benzamide (IC50: 0.280 mM); 0.55 mM for 2,4-dihydroxy-N-(3,4,5-trihydroxybenzyl)benzamide (IC50: 0.550 mM); 0.555 mM for 3,4,5-trihydroxy-N-(3,4,5-trihydroxybenzyl)benzamide (IC50: 0.555 mM); 0.7 mM for N-benzyl-3,5-dihydroxybenzamide (IC50: 0.700 mM); 0.705 mM for 3,5-dihydroxy-N-(3,4,5-trihydroxybenzyl)benzamide (IC50: 0.705 mM); 0.71 mM for 3,5-dihydroxy-N-(4-hydroxybenzyl)benzamide (IC50: 0.710 mM); 0.78 mM for N-benzyl-3,4,5-trihydroxybenzamide (IC50: 0.780 mM); 1.18 mM for 3,4,5-trihydroxy-N-(4-hydroxybenzyl)benzamide (IC50: 1.180 mM); 1.66 mM for N-benzyl-2,4-dihydroxybenzamide (IC50: 1.660 mM); 1.82 mM for 2,4-dihydroxy-N-(4-hydroxybenzyl)benzamide (IC50: 1.820 mM); 1.99 mM for N-benzylamide (IC50: 1.990 mM); 2 mM for N-benzyl-3,4-dihydroxybenzamide (IC50: 2.0 mM); 2 mM for 3,4-dihydroxy-N-(4-hydroxybenzyl)benzamide (IC50: 2.0 mM)
Source tissue: commercial preparation
Names used: cf. EC 1.10.3.1; tyrosinase

Kim, Y.J.; Uyama, H. Tyrosinase inhibitors from natural and synthetic sources: structure, inhibition mechanism and perspective for the future (2005), Cell. Mol. Life Sci., 62, 1707-1723.
Organisms: Agaricus bisporus, Homo sapiens, Neurospora crassa, Streptomyces glaucescens, Beta vulgaris
Protein: spinach-beet [Beta vulgaris]
Reaction and mechanism: L-tyrosine + O2 = dopaquinone + H2O (catalytic cycle, reaction mechanism, active site structure) [Beta vulgaris, Homo sapiens, Neurospora crassa, Agaricus bisporus, Streptomyces glaucescens]
Natural substrates and products: 3,4,5-trihydroxy-L-phenylalanine + O2 -> ? (cytotoxicity of TOPA) [Homo sapiens]; chlorogenic acid + O2 -> ? (formation of a highly reactive o-quinone intermediate which then can interact with NH2 groups of lysine, SCH3 groups of methionines and indole rings of tryptophan in nucleophilic addition and in polymerization reactions, the so-called browning and greening reactions) [Beta vulgaris]; L-tyrosine + L-dopa + O2 -> L-dopa + dopaquinone + H2O [Beta vulgaris, Neurospora crassa, Agaricus bisporus, Streptomyces glaucescens]; L-tyrosine + L-dopa + O2 -> L-dopa + dopaquinone + H2O (pathway of melanin biosynthesis, detailed overview; product: cytotoxicity of L-DOPA) [Homo sapiens]; tyrosinase is known to be a key enzyme in melanin biosynthesis, involved in determining the color of mammalian skin and hair, various dermatological disorders, such as melasma, age spots and sites of actinic damage, arise from the accumulation of an excessive level of epidermal pigmentation [Homo sapiens]
Substrates and products: 3,4,5-trihydroxy-L-phenylalanine + O2 -> ? (i.e. TOPA) [Homo sapiens]; chlorogenic acid + O2 -> ? (formation of a highly reactive o-quinone intermediate) [Beta vulgaris]; L-tyrosine + L-dopa + O2 -> L-dopa + dopaquinone + H2O (product: o-dopaquinone is unstable in aqueous solution and rapidly suffers a non-enzymatic cyclization to leukodopachrome) [Beta vulgaris, Homo sapiens, Neurospora crassa, Agaricus bisporus, Streptomyces glaucescens]; tyrosinase is a copper-containing enzyme that catalyzes two distinct reactions of melanin synthesis: the hydroxylation of tyrosine by monophenolase action and the oxidation of 3,4-dihydroxyphenylalanine (L-DOPA) to o-dopaquinone by diphenolase action [Beta vulgaris, Homo sapiens, Neurospora crassa, Agaricus bisporus, Streptomyces glaucescens]
Cofactors: if L-DOPA is an active cofactor, its formation as an intermediate during o-dopaquinone production is controversial [Beta vulgaris, Homo sapiens, Neurospora crassa, Agaricus bisporus, Streptomyces glaucescens]
Metals and ions: Cu2+ (bound to the enzyme, presently available for any tyrosinases, the central domain contains two copper binding sites, mettyrosinase, the resting form of tyrosinase, contains two tetragonal Cu(II) ions antiferromagnetically coupled through an endogenous bridge, although hydroxide exogenous ligands other than peroxide are bound to the copper site, the exogenous oxygen molecule is bound as peroxide and bridges the two copper centers) [Streptomyces glaucescens]; Cu2+ (bound to the enzyme, the central domain contains two copper binding sites, mettyrosinase, the resting form of tyrosinase, contains two tetragonal Cu(II) ions antiferromagnetically coupled through an endogenous bridge, although hydroxide exogenous ligands other than peroxide are bound to the copper site, the exogenous oxygen molecule is bound as peroxide and bridges the two copper centers) [Beta vulgaris, Homo sapiens, Neurospora crassa, Agaricus bisporus]; H2O2 (the exogenous oxygen molecule is bound as peroxide and bridges the two copper centers, conferring a distinct O2-Cu(II) charge transfer) [Beta vulgaris, Homo sapiens, Neurospora crassa, Agaricus bisporus]; H2O2 (the exogenous oxygen molecule is bound as peroxide and bridges the two copper centers, conferring a distinct O2-Æ Cu(II) charge transfer) [Streptomyces glaucescens]
Inhibitors (-): (-)-epigallocatechin (competitive, IC50: 0.035 mM) [Agaricus bisporus, Beta vulgaris, Homo sapiens, Neurospora crassa, Streptomyces glaucescens]; (-)-epigallocatechin-3-O-gallate (competitive, IC50: 0.034 mM) [Agaricus bisporus, Beta vulgaris, Homo sapiens, Neurospora crassa, Streptomyces glaucescens]; (R)-HTCCA [Agaricus bisporus, Beta vulgaris, Homo sapiens, Neurospora crassa, Streptomyces glaucescens]; (S)-HTCCA [Agaricus bisporus, Beta vulgaris, Homo sapiens, Neurospora crassa, Streptomyces glaucescens]; 4-hexylresorcinol [Agaricus bisporus, Beta vulgaris, Homo sapiens, Neurospora crassa, Streptomyces glaucescens]; aloesin [Agaricus bisporus, Beta vulgaris, Homo sapiens, Neurospora crassa, Streptomyces glaucescens]; Anisaldehyde [Agaricus bisporus, Beta vulgaris, Homo sapiens, Neurospora crassa, Streptomyces glaucescens]; ascorbic acid (inhibition of tyrosinase-catalyzed enzymatic browning by trapping the dopaquinone intermediate with cysteine or ascorbic acid, overview) [Beta vulgaris]; azelaic acid [Agaricus bisporus, Beta vulgaris, Homo sapiens, Neurospora crassa, Streptomyces glaucescens]; captopril [Agaricus bisporus, Beta vulgaris, Homo sapiens, Neurospora crassa, Streptomyces glaucescens]; cinnamaldehyde [Agaricus bisporus, Beta vulgaris, Homo sapiens, Neurospora crassa, Streptomyces glaucescens]; cuminaldehyde [Agaricus bisporus, Beta vulgaris, Homo sapiens, Neurospora crassa, Streptomyces glaucescens]; Cupferron [Agaricus bisporus, Beta vulgaris, Homo sapiens, Neurospora crassa, Streptomyces glaucescens]; cysteine (inhibition of tyrosinase-catalyzed enzymatic browning by trapping the dopaquinone intermediate with cysteine or ascorbic acid, overview) [Beta vulgaris]; davanol (competitive, IC50: 0.017 mM) [Agaricus bisporus, Beta vulgaris, Homo sapiens, Neurospora crassa, Streptomyces glaucescens]; decahydro-2-naphthyl gallate [Agaricus bisporus, Beta vulgaris, Homo sapiens, Neurospora crassa, Streptomyces glaucescens]; dopastin [Agaricus bisporus, Beta vulgaris, Homo sapiens, Neurospora crassa, Streptomyces glaucescens]; geranyl gallate [Agaricus bisporus, Beta vulgaris, Homo sapiens, Neurospora crassa, Streptomyces glaucescens]; glabrene [Agaricus bisporus, Beta vulgaris, Homo sapiens, Neurospora crassa, Streptomyces glaucescens]; glabridin [Agaricus bisporus, Beta vulgaris, Homo sapiens, Neurospora crassa, Streptomyces glaucescens]; isoliquiritigenin [Agaricus bisporus, Beta vulgaris, Homo sapiens, Neurospora crassa, Streptomyces glaucescens]; kaempferol (competitive, IC50: 0.230) [Agaricus bisporus, Beta vulgaris, Homo sapiens, Neurospora crassa, Streptomyces glaucescens]; kojic acid [Agaricus bisporus, Beta vulgaris, Homo sapiens, Neurospora crassa, Streptomyces glaucescens]; L-mimosine [Agaricus bisporus, Beta vulgaris, Homo sapiens, Neurospora crassa, Streptomyces glaucescens]; luteolin [Agaricus bisporus, Beta vulgaris, Homo sapiens, Neurospora crassa, Streptomyces glaucescens]; luteolin 7-O-glucoside [Agaricus bisporus, Beta vulgaris, Homo sapiens, Neurospora crassa, Streptomyces glaucescens]; Methimazole [Agaricus bisporus, Beta vulgaris, Homo sapiens, Neurospora crassa, Streptomyces glaucescens]; structure, application and importance of inhibitors, overview [Agaricus bisporus, Beta vulgaris, Neurospora crassa, Streptomyces glaucescens]; melanin plays a crucial protective role against skin photocarcinogenesis, however, the production of abnormal melanin pigmentation is a serious esthetic problem in humans, melanin biosynthesis can be inhibited by avoiding UV exposure, the inhibition of tyrosinase, the inhibition of melanocyte metabolism and proliferation, or the removal of melanin with corneal ablation, overview, structure, application and importance of inhibitors, overview [Homo sapiens]; morin (competitive, IC50: 2.320 mM) [Agaricus bisporus, Beta vulgaris, Homo sapiens, Neurospora crassa, Streptomyces glaucescens]; quercetin (competitive, IC50: 0.070 mM) [Agaricus bisporus, Beta vulgaris, Homo sapiens, Neurospora crassa, Streptomyces glaucescens]
Inhibitors (-): tropolone [Agaricus bisporus, Beta vulgaris, Homo sapiens, Neurospora crassa, Streptomyces glaucescens]
IC50: 0.017 mM for davanol (competitive, IC50: 0.017 mM) [Beta vulgaris, Homo sapiens, Neurospora crassa, Agaricus bisporus, Streptomyces glaucescens]; 0.034 mM for dillapiole (competitive, IC50: 0.034 mM) [Beta vulgaris, Homo sapiens, Neurospora crassa, Agaricus bisporus, Streptomyces glaucescens]; 0.035 mM for 3-cymene (competitive, IC50: 0.035 mM) [Beta vulgaris, Homo sapiens, Neurospora crassa, Agaricus bisporus, Streptomyces glaucescens]; 0.07 mM for quercetin (competitive, IC50: 0.070 mM) [Beta vulgaris, Homo sapiens, Neurospora crassa, Agaricus bisporus, Streptomyces glaucescens]; 0.23 mM for kaempferol (competitive, IC50: 0.230 mM) [Neurospora crassa, Agaricus bisporus, Streptomyces glaucescens]; 2.32 mM for morin (competitive, IC50: 2.320 mM) [Beta vulgaris, Homo sapiens, Neurospora crassa, Agaricus bisporus, Streptomyces glaucescens]
Localisation: membrane (bound) [Homo sapiens]
Source tissue: melanocyte [Homo sapiens]
Post-translational modification: glycoprotein (13% carbohydrate) [Homo sapiens]
Subunits: monomer (1 * 40000) [Beta vulgaris]; monomer (1 * 46000) [Neurospora crassa]; monomer (1 * 30900) [Streptomyces glaucescens]; monomer (1 * 66700) [Homo sapiens]; tetramer (2 * 134000 + 2 * 43000, alpha2beta2 subunit composition) [Agaricus bisporus]
Molecular weight: 30900 Da (1 * 30900) [Streptomyces glaucescens]; 40000 Da (1 * 40000) [Beta vulgaris]; 43000 Da (2 * 134000 + 2 * 43000, alpha2beta2 subunit composition) [Agaricus bisporus]; 46000 Da (1 * 46000) [Neurospora crassa]; 66700 Da (1 * 66700) [Homo sapiens]; 134000 Da (2 * 134000 + 2 * 43000, alpha2beta2 subunit composition) [Agaricus bisporus]
Application: drug development (the enzyme is a target for development of specific inhibitors to avoid unfavorable enzymatic browning of plant-derived foods by tyrosinase causing decrease in nutritional quality and economic loss of food products) [Beta vulgaris]; nutrition (the enzyme is a target for development of specific inhibitors to avoid unfavorable enzymatic browning of plant-derived foods by tyrosinase causing decrease in nutritional quality and economic loss of food products) [Beta vulgaris]
Names used: monophenolase [Beta vulgaris, Homo sapiens, Neurospora crassa, Agaricus bisporus, Streptomyces glaucescens]; tyrosinase [Beta vulgaris, Homo sapiens, Neurospora crassa, Agaricus bisporus, Streptomyces glaucescens]